Organism: Arabidopsis thaliana
Assembly: Heterotetramer

Components:
myo-inositol hexakisphosphate (CHEBI:17401), 1 copy
zinc(2+) (CHEBI:29105), 3 copies
TIR1 (Protein TRANSPORT INHIBITOR RESPONSE 1, UniProt Q570C0), 1 copy
RBX1A (RING-box protein 1a, UniProt Q940X7), 1 copy
ASK9 (SKP1-like protein 9, UniProt Q9LSX9), 1 copy
CUL2 (Cullin-2, UniProt Q9SRZ0), 1 copy

Ligands: indole-3-acetic acid (IAA) (CHEBI:16411)
EC: 2.3.2.27
Evidence: biological system reconstruction evidence based on inference from background scientific knowledge used in manual assertion (ECO:0005547)
References: PMID 17410169, PMID 21554755

Complex: SCF(TIR1) ubiquitin ligase complex, variant CUL2-RBX1A-ASK9
Complex Portal accession: CPX-1565
Also called: CRL1 complex; Cullin-RING Ligase 1 complex; Cullin-RING ubiquitin Ligase 1 complex; Cullin-Really Interesting New Gene E3 Ligase 1; Cullin-RING E3 ubiquitin ligase 1; SCF-TIR1 ubiquitin-ligase complex

SCF-TIR1 is a member of the SCF (Skp1-Cullin-F-box) E3 ubiquitin ligase family, which catalyse the last step of ubiquitination cascade, promoting transfer of ubiquitin from an E2 enzyme to form a covalent bond with a substrate lysine. It perceives auxin signal and degrades Aux/IAA transcription repressors.

Properties: CUL2 is elongated and functions as a scaffold in the complex. ASK9 binds to the N-terminal region of CUL2 and acts as an adapter recruiting the F-box protein TIR1 which binds to indole-3-acetic acid (IAA) and the substrate, Aux/IAA transcription repressors. RBX1A binds to the C-terminal cullin-homology domain of CUL2 and recruits E2 enzyme. The leucine-rich repeat domain of TIR1 contains an inositol hexakisphosphate co-factor and recognizes auxin and the Aux/IAA polypeptide substrate through a single surface pocket. Anchored to the base of the TIR1 pocket, auxin binds to a partially promiscuous site. Docked on top of auxin, the Aux/IAA substrate peptide occupies the rest of the TIR1 pocket and completely encloses the hormone-binding site. By filling in a hydrophobic cavity at the protein interface, auxin enhances the TIR1-substrate interactions by acting as a molecular glue.

Gene Ontology: response to auxin (GO:0009733); SCF ubiquitin ligase complex (GO:0019005); auxin-activated signaling pathway (GO:0009734)